# Sulodexide (INN)
KEGG drug D08547
Also called: Vessel (TN)

[Efficacy]
  Antihyperlipidemic

[Targets]
  SERPINC1 (AT3)
  SERPIND1

[Pathways of the targets]
  Complement and coagulation cascades (hsa04610)

[Class]
  Blood modifier agent
  DG01950  Antithrombotic agent
  DG01709  Heparin anticoagulant

[Classification]
  Anatomical Therapeutic Chemical (ATC) classification > B BLOOD AND BLOOD FORMING ORGANS > B01 ANTITHROMBOTIC AGENTS > B01A ANTITHROMBOTIC AGENTS > B01AB Heparin group > B01AB11 Sulodexide
  Drug groups > Blood modifier agent > DG01950  Antithrombotic agent > DG01709  Heparin anticoagulant
  Target-based classification of drugs > Peptidases and inhibitors > Peptidase inhibitors > Serpin family > SERPINC1 (AT3)
  Target-based classification of drugs > Peptidases and inhibitors > Peptidase inhibitors > Serpin family > SERPIND1

[Comment]
  ATC code: B01AB11

[Cross-references]
  CAS: 57821-29-1
  PubChem: 96025232
